Transcription factor: BRPF1 (bromodomain and PHD finger containing 1)
Species: Homo sapiens
Database: TRRUST v2
Content: regulatory links found by sentence-based text mining and checked by hand

Targets, direction not stated (2):
- ING5 (inhibitor of growth family member 5): PMID 18794358
- MEAF6 (MYST/Esa1 associated factor 6): PMID 18794358
